Pathway: protoheme biosynthesis
Organism: Thermosynechococcus vestitus (strain NIES-2133 / IAM M-273 / BP-1)

Class: Porphyrin-containing compound metabolism

Sub-pathway: protoheme from protoporphyrin-IX
Step 1 of 1: Ferrochelatase, gene hemH (tlr2216), UniProt Q8DGU6, EC 4.98.1.1
  heme b + 2 H(+) = protoporphyrin IX + Fe(2+) [RHEA:22584]
  Location: Cytoplasm
  Evidence for the pathway: by sequence model
